Glycan: (Gal)2 (GalNAc)1 (GlcNAc)1 (LFuc)2
KEGG glycan G06496

Properties:
- Mass: 1041
- Composition: (Gal)2 (GalNAc)1 (GlcNAc)1 (LFuc)2

Cross-references:
- CCSD
- GlyTouCan: G11253PI
- JCGGDB: JCGG-STR012512

References:
- Tseng K et al. Characterization of neutral oligosaccharide-alditols from Xenopus laevis egg jelly coats by matrix-assisted laser desorption Fourier transform mass spectrometry. Anal Biochem 250:18-28 (1997) PMID:9234894
